MNXR206081: reaction in the MetaNetX namespace

Reaction: Misonidazole Glucuronide [side 1] + H(+) [side 1] + ADP [side 1] + phosphate [side 1] = Misonidazole Glucuronide [side 2] + ATP [side 1] + H2O [side 1]
Mass and charge balanced. Transport between compartments.
Compounds:
- Misonidazole Glucuronide (MNXM1560681; vmhM:miso_glc), C13H18N3O10, charge -1, SMILES COCC(CN1C=CN=C1[N+](=O)[O-])O[C@@H]1O[C@H](C(=O)[O-])[C@@H](O)[C@H](O)[C@H]1O
- H(+) (MNXM1; mnx:PROTON), H, charge 1, SMILES [H+]
- ADP (MNXM40333; chebi:456216), C10H12N5O10P2, charge -3, SMILES NC1=NC=NC2=C1N=CN2[C@@H]1O[C@H](COP(=O)([O-])OP(=O)([O-])[O-])[C@@H](O)[C@H]1O
- phosphate (MNXM9; chebi:43474), HO4P, charge -2, SMILES [H]OP(=O)([O-])[O-]
- ATP (MNXM3; chebi:30616), C10H12N5O13P3, charge -4, SMILES NC1=NC=NC2=C1N=CN2[C@@H]1O[C@H](COP(=O)([O-])OP(=O)([O-])OP(=O)([O-])[O-])[C@@H](O)[C@H]1O
- H2O (WATER; mnx:WATER), H2O, charge 0, SMILES [H]O[H]

The same reaction in each source database:
- VMH MISO_GLCabc: Water [cytosol] + ATP [cytosol] + Misonidazole Glucuronide [extracellular] => h [cytosol] + ADP [cytosol] + hydrogenphosphate [cytosol] + Misonidazole Glucuronide [cytosol]
